Relations of Homo sapiens MIR128-1 in Comparative Toxicogenomics Database, through Pathway Commons

MIR128-1 is affected by Arsenic Trioxide [PMID 22072212]; butanal [PMID 30002397]; heptanal [PMID 30002397]; hexanal [PMID 30002397]; irinotecan [PMID 22898888]; nonanal [PMID 30002397]; octanal [PMID 30002397]; paracetamol [PMID 27397436, 29067470]; pentanal [PMID 30002397]; propanal [PMID 30002397].